Reaction: 6-beta-iodopenicillanate + H2O = Substituted beta-amino acid
Not balanced or not checked.

The same reaction in each source database:
- SABIO-RK: H2O + 6-beta-Iodopenicillanic acid = Substituted beta-amino acid

Names: beta-lactamase
EC numbers: 3.5.2.6 (beta-lactamase)
Source identifiers: SABIO-RK 9741
MetaNetX MNXR133956
